Left side:
- (2E)-hexadecenedioyl-CoA [(2E)-hexadecenedioyl-CoA(5−)]: CHEBI:77075; formula C37H57N7O19P3S, charge -5; SMILES CC(C)(COP(=O)([O-])OP(=O)([O-])OC[C@H]1O[C@@H](n2cnc3c(N)ncnc32)[C@H](O)[C@@H]1OP(=O)([O-])[O-])[C@@H](O)C(=O)NCCC(=O)NCCSC(=O)/C=C/CCCCCCCCCCCCC(=O)[O-]
- H2O [water]: CHEBI:15377; formula H2O, charge 0; SMILES O
Right side:
- (3R)-hydroxyhexadecanedioyl-CoA [(3R)-hydroxyhexadecanedioyl-CoA(5−)]: CHEBI:77079; formula C37H59N7O20P3S, charge -5; SMILES CC(C)(COP(=O)([O-])OP(=O)([O-])OC[C@H]1O[C@@H](n2cnc3c(N)ncnc32)[C@H](O)[C@@H]1OP(=O)([O-])[O-])[C@@H](O)C(=O)NCCC(=O)NCCSC(=O)C[C@H](O)CCCCCCCCCCCCC(=O)[O-]
Reaction SMILES (left to right): CC(C)(COP(=O)([O-])OP(=O)([O-])OC[C@H]1O[C@@H](N2C=NC3=C2N=CN=C3N)[C@H](O)[C@@H]1OP(=O)([O-])[O-])[C@@H](O)C(=O)NCCC(=O)NCCSC(=O)/C=C/CCCCCCCCCCCCC(=O)[O-].[H]O[H]>>CC(C)(COP(=O)([O-])OP(=O)([O-])OC[C@H]1O[C@@H](N2C=NC3=C2N=CN=C3N)[C@H](O)[C@@H]1OP(=O)([O-])[O-])[C@@H](O)C(=O)NCCC(=O)NCCSC(=O)C[C@H](O)CCCCCCCCCCCCC(=O)[O-]
Status: approved, chemically balanced.

Enzymes curated in Swiss-Prot (3 proteins, 3 organisms):
- Homo sapiens (Human): HSD17B4, Peroxisomal multifunctional enzyme type 2 (P51659; physiological direction left-to-right; experimental; PMID:15060085)
- Mus musculus (Mouse): Hsd17b4, Peroxisomal multifunctional enzyme type 2 (P51660; physiological direction left-to-right; by similarity)
- Rattus norvegicus (Rat): Hsd17b4, Peroxisomal multifunctional enzyme type 2 (P97852; physiological direction left-to-right; by similarity)

Literature: PMID:15060085

These participants make up RHEA:40255: (2E)-hexadecenedioyl-CoA + H2O = (3R)-hydroxyhexadecanedioyl-CoA
